Reaction catalysed:
- methyl aklanonate = aklaviketone
Rhea reactions: methyl aklanonate = aklaviketone (RHEA:37879)
Pathways recorded on its proteins:
- Antibiotic biosynthesis; daunorubicin biosynthesis (3)
- Antibiotic biosynthesis; carminomycin biosynthesis (3)
- Antibiotic biosynthesis; rhodomycin biosynthesis (3)
- Antibiotic biosynthesis; aclacinomycin biosynthesis (3)

Swiss-Prot proteins (3 in 3 organisms):
- Streptomyces galilaeus: acma (O52646)
- Streptomyces peucetius: dnrD (Q54808)
- Streptomyces sp. (strain C5): dauD (Q55215)

This is EC 5.5.1.23, aklanonic acid methyl ester cyclase.
Other names: methyl aklanonate cyclase
Class: Isomerases (EC 5.-.-.-) > Intramolecular lyases (EC 5.5.-.-) > Intramolecular lyases (EC 5.5.1.-)
Comments:
- The enzyme is involved in the biosynthesis of aklaviketone, an intermediate in the biosynthetic pathways leading to formation of several anthracycline antibiotics, including aclacinomycin, daunorubicin and doxorubicin.
